MCR1 (SGD:S000001633)
Organism: Saccharomyces cerevisiae S288C
Type: Gene Ontology causal activity model

Annotated activities:
- MCR1 has cytochrome-b5 reductase activity, acting on NAD(P)H [direct assay: PMID 8001120]
- MCR1 acts in ergosterol biosynthetic process [direct assay: PMID 10622712]
- MCR1 acts in cellular response to oxidative stress [mutant phenotype: PMID 11420140]
Other statements:
- MCR1 (located in mitochondrial intermembrane space) [direct assay: PMID 8001120]
- MCR1 (located in mitochondrial outer membrane) [direct assay: PMID 8001120]
- MCR1 (located in mitochondrion) [high throughput direct assay: PMID 16823961]